Protein: CD22 (CD22 molecule)
Species: Homo sapiens
Database: PhosphoSitePlus regulatory sites
Protein type: Cell surface; Membrane protein, integral
UniProt: P20273

Modified sites with a known effect (1):
- Y807 phosphorylation: HKRQVGDyENVIPDF | function: molecular association, regulation | protein binding: GRB2 (induced) | PMID 34526379
